9,10-methylenehexadecanoic acid
Homo sapiens, Comparative Toxicogenomics Database, MeSH C070383

Interactions in context:
- 9,10-methylenehexadecanoic acid binds to and results in increased activity of ADGRB1 protein (PMID 31378678)
